One subsystem of OptFlux repository model iCA1273, a genome-scale metabolic model of an organism that the file does not name: 6 reactions and 8 genes.

reaction | equation | compartment | EC | gene rule | PMID
Glycolaldehyde dehydrogenase | Glycolaldehyde + H2O + NAD+ => Glycolate + 2 H+ + Nicotinamide adenine dinucleotide reduced | cytosol | 1.2.1.21 | ECW_m1544 | -
formyltetrahydrofolate deformylase | 10 Formyltetrahydrofolate + H2O => Formate + H+ + 5 6 7 8 Tetrahydrofolate | cytosol | 3.5.1.10 | ECW_m1324 | -
Glycine Cleavage System | Glycine + NAD+ + 5 6 7 8 Tetrahydrofolate => CO2 + 5 10 Methylenetetrahydrofolate + Nicotinamide adenine dinucleotide reduced + Ammonium | cytosol | 1.4.4.2, 1.8.1.4, 2.1.2.10 | ECW_m3157 and ECW_m3156 and ECW_m3158 and ECW_m0113 | -
methylenetetrahydrofolate dehydrogenase NADP | 5 10 Methylenetetrahydrofolate + NADP+ <=> 5 10 Methenyltetrahydrofolate + Nicotinamide adenine dinucleotide phosphate reduced | cytosol | 1.5.1.5 | ECW_m0600 | -
methenyltetrahydrofolate cyclohydrolase | H2O + 5 10 Methenyltetrahydrofolate <=> 10 Formyltetrahydrofolate + H+ | cytosol | 1.5.1.15, 3.5.4.9 | ECW_m0600 | -
5 10 methylenetetrahydrofolate reductase NADH | 2 H+ + 5 10 Methylenetetrahydrofolate + Nicotinamide adenine dinucleotide reduced => 5 Methyltetrahydrofolate + NAD+ | cytosol | 1.5.1.20 | ECW_m4298 | -

Subsystem: Folate Metabolism